2-Oxo-3-hydroxyisovalerate (cpd02569) in ModelSEED biochemistry

formula C5H7O4, charge -1, mass 131.0; SMILES CC(C)(O)C(=O)C(=O)[O-]; InChIKey DNOPJXBPONYBLB-UHFFFAOYSA-M

Synonyms: 3-Hydroxy-3-methyl-2-oxobutanoate; 3-Hydroxy-3-methyl-2-oxobutanoic acid; 3-hydroxy-3-methyl-2-oxobutanoate

KEGG C04181; MetaCyc CPD-231; ChEBI 11812; BiGG 3hmoa

Formed in:
- ALCTT <=> 2-Oxo-3-hydroxyisovalerate (rxn02187, EC 5.4.99.3)
- NADP + 2,3-Dihydroxy-isovalerate <=> NADPH + H+ + 2-Oxo-3-hydroxyisovalerate (rxn03068, EC 1.1.1.86)
- 3-Methyl-2-oxobutanoate => 2-Oxo-3-hydroxyisovalerate (rxn13007)
- NADPH + ALCTT => NADP + H+ + 2-Oxo-3-hydroxyisovalerate (rxn13008)
- (S)-2-Acetolactate <=> 2-Oxo-3-hydroxyisovalerate (rxn15511, EC 1.1.1.86, 5.4.99.3)
Consumed in:
- NADPH + H+ + 2-Oxo-3-hydroxyisovalerate <=> NADP + (R)-2,3-Dihydroxy-3-methylbutanoate (rxn35530)